# sspOP

Organism: Bacillus subtilis 168
Source: DBTBS 4.1

Genes
Genes Synonyms Direction Genome position Function COG ID
sspO cotK - 1926306..1926452

sspO-BAC sspO-BAC  
sspP cotL - 1926128..1926274

 

Operon evidence: lacZ-sspP transcriptional fusion
Reference: Cabrera-Hernandez & Setlow P (2000)
Comments: no transcriptional fusion experiment was performed for the downstream cotM gene

Promoters

Binding factor Regulation Location Absolute position Binding seq.(cis-element) Experimental evidence
SigG Promoter -41:+8 1926457..1926505 GCTCTCTCATATAACACAATAAAAGAAGCCATATTATGATTGAGGTGAT Cabrera-Hernandez A & Setlow P (2000): PE

Terminator

Terminator sequence Absolute position Position from stop codon Free energy [kcal/mol] Downstream of
AAAAGCAGACCTTAGTGTCTGTTTTTTTATGCGTTC
     >>>>>      <<<<<
1926106..1926121
7..22
-5.9
sspP
